Organism: Homo sapiens
Type: enzyme
EC: 3.1.3.48
Location: Cell membrane; Single-pass type I membrane protein; Cell junction
General function: Involved in phosphatase activity
Specific function: Tyrosine-protein phosphatase which dephosphorylates CTNNB1. Regulates CTNNB1 function both in cell adhesion and signaling. May function in cell proliferation and migration and play a role in the maintenance of epithelial integrity. May play a role in megakaryocytopoiesis.
Domains: fn3 (PF00041), MAM (PF00629), Y_phosphatase (PF00102)

Reactions
Protein tyrosine phosphate + Water = protein tyrosine + Phosphate (experimental data)

Associated metabolites
Phosphate; Water

Gene Ontology
Biological process: negative regulation of cell migration; cell-cell adhesion; protein localization to cell surface; transmembrane receptor protein tyrosine phosphatase signaling pathway; homotypic cell-cell adhesion; cell differentiation; canonical Wnt receptor signaling pathway; negative regulation of cell proliferation
Cellular component: integral to plasma membrane; cell-cell junction
Component: cell part; membrane
Function: phosphoric ester hydrolase activity; phosphatase activity; protein tyrosine phosphatase activity; phosphoprotein phosphatase activity; hydrolase activity, acting on ester bonds; hydrolase activity; catalytic activity
Molecular function: transmembrane receptor protein tyrosine phosphatase activity
Process: cellular metabolic process; phosphorus metabolic process; phosphate metabolic process; dephosphorylation; protein amino acid dephosphorylation; metabolic process

References
PMID 15489334, PMID 16710414, PMID 19690332, PMID 19413330, PMID 16959974, PMID 10397721, PMID 12501215, PMID 8870675, PMID 8700514, PMID 9070223, PMID 9434160, PMID 10395944, PMID 16574648, PMID 17622474

Protein: Receptor-type tyrosine-protein phosphatase U (gene PTPRU, UniProt Q92729, HMDBP08952, locus 1p35.3); also called PCP-2, PTP pi, PTP-J, PTP-RO, Pancreatic carcinoma phosphatase 2, Protein-tyrosine phosphatase J, Protein-tyrosine phosphatase pi, Protein-tyrosine phosphatase receptor omicron, R-PTP-U, R-PTP-psi, Receptor-type protein-tyrosine phosphatase psi, hPTP-J